Target: TUBA3E
Organism: Homo sapiens
Identifier: Q6PEY2
Protein name: Tubulin alpha-3E chain

Regulation collected from pathway and interaction resources:
1. ATAT1 (Alpha-tubulin N-acetyltransferase 1) activates TUBA3E [SIGNOR; PMID 29703898]
2. ELP1+ELP2+ELP3+ELP4+ELP5+ELP6 complex activates TUBA3E [SIGNOR; PMID 19185337]
3. NUMA1 (Nuclear mitotic apparatus protein 1) activates TUBA3E [SIGNOR; PMID 11956313]
4. TTL (Tubulin--tyrosine ligase) inhibits TUBA3E [SIGNOR; PMID 22020298]
5. Small molecules without a cited paper, each acts on TUBA3E: 10629256, 11354606, 13342, 138911098, 148124, 249332, 36314, 5311, 5311497, 5978, 6445540, 9854073 [CancerDrugsDB]
6. Acetylation at Lys40 by ATAT1 [SIGNOR; PMID 29703898]
7. Binding partners, no direction known: NMI [HuRI, IntAct; PMID 25416956, 32296183]

Intercellular roles and location: intracellular